A drug

Properties
  Formula: C24H25FN4O2
  Exact mass: 420.1962
  Mol weight: 420.48

Efficacy
  Hypnotic, Orexin receptor antagonist

Targets
  HCRTR

Pathways of the targets
  Neuroactive ligand-receptor interaction (hsa04080)

Class
  Neuropsychiatric agent
  DG03225  Orexin receptor antagonist

Name of this drug: Filorexant (USAN/INN)
KEGG drug D10345

Classification
  Drug groups > Neuropsychiatric agent > DG03225  Orexin receptor antagonist
  Target-based classification of drugs > G Protein-coupled receptors > Rhodopsin family > Orexin > HCRTR

Comment
  Treatment of insomnia

Cross-references
  CAS: 1088991-73-4
  PubChem: 172232439
  PDB-CCD: NT5[PDBj]
